Reaction catalysed:
- 2-oxoaldehyde + NADP(+) + H2O = a 2-oxocarboxylate + NADPH + 2 H(+)
Rhea reactions: 2-oxoaldehyde + NADP(+) + H2O = a 2-oxocarboxylate + NADPH + 2 H(+) (RHEA:18129)

This is EC 1.2.1.49, 2-oxoaldehyde dehydrogenase (NADP(+)).
Other names: alpha-ketoaldehyde dehydrogenase; methylglyoxal dehydrogenase
Class: Oxidoreductases (EC 1.-.-.-) > Acting on the aldehyde or oxo group of donors (EC 1.2.-.-) > With NAD(+) or NADP(+) as acceptor (EC 1.2.1.-)
Comments:
- Not identical with EC 1.2.1.23.
